A biochemical reaction

Equation:
Sinigrin + H2O <=> N-(Sulfonatooxy)prop-2-enimidothioate + D-Glucose

Substrate-product pairs:
  Sinigrin / N-(Sulfonatooxy)prop-2-enimidothioate (RC00882)

Pathways:
  Glucosinolate metabolism (map00966)
  Biosynthesis of secondary metabolites (map01110)

The reaction described above: sinigrin glucohydrolase
KEGG reaction R13778

Enzymes:
  3.3.1.1 Transferred to (EC 3.2.1.147)

Orthologs:
  myrosinase (K01237): Arabidopsis BGLU34, BGLU35, BGLU36, TGG2, TGG1, TGG3
